TRIBOA-glucoside
KEGG compound C18062
Also called: 2,4,7-Trihydroxy-1,4-benzoxazin-3-one-glucoside; 2,4,7-Trihydroxy-2H-1,4-benzoxazin-3(4H)-one-glucoside; (2R)-4,7-Dihydroxy-3-oxo-3,4-dihydro-2H-1,4-benzoxazin-2-yl beta-D-glucopyranoside

Properties
- Formula: C14H17NO10
- Exact mass: 359.0852
- Mol weight: 359.28

Reactions
- DIBOA-glucoside + 2-Oxoglutarate + Oxygen <=> TRIBOA-glucoside + Succinate + CO2 (R08972, EC 1.14.11.59)
- S-Adenosyl-L-methionine + TRIBOA-glucoside <=> S-Adenosyl-L-homocysteine + DIMBOA-glucoside (R08973, EC 2.1.1.241)

Pathways
- Benzoxazinoid biosynthesis (map00402)
- Biosynthesis of various plant secondary metabolites (map00999)
- Metabolic pathways (map01100)
- Biosynthesis of secondary metabolites (map01110)

Modules
- Benzoxazinoid biosynthesis, indoleglycerol phosphate => DIMBOA-glucoside (M00952)

Cross-references
- PubChem: 96024281
- NIKKAJI: J2.710.715J
